Automatic matches of the figure's words to Homo sapiens gene names (unchecked): SOCS3, JAK2, MIR17, MAPK14, E2F1, PTEN, ATF2, HIF1A

Caption: The Model Signaling Network. Hypothetical implication of miR-17-92 cluster mediated mechanism of sorafenib resistance in HCC. PTEN, Rac, HIF-1α, SOCS3, PIAS3 and MCL1 networks, downstream from EGFR/IL-6 signaling pathway were assembled from various sources. Pointed arrow represents an activation reaction, whereas a plunger indicates an inhibition reaction.
Paper: MicroRNA pharmacogenomics based integrated model of miR-17-92 cluster in sorafenib resistant HCC cells reveals a strategy to forestall drug resistance. Faryal Mehwish Awan, et al. Sci Rep. 2017;7:11448. PMC5597599, F1
Pathway figure: Model Signaling Network
